Organism: Homo sapiens

Regulation collected from pathway and interaction resources:
AR (Androgen receptor) regulates transcription of [this gene product] [HTRIdb; PMID 20610535]
ESR2 (Estrogen receptor beta) regulates transcription of [this gene product] [PAZAR; PMID 21235772]

Intercellular roles and location: intracellular

Target: MYOM3
Identifier: Q5VTT5
Protein name: Myomesin-3